MNXR114865: reaction in the MetaNetX namespace

Reaction: 5,10-dihydrophenazine (MNXM162459) + O2 (MNXM735438) = H2O2 (MNXM732620) + phenazine (MNXM74889)
Mass and charge balanced.

The same reaction in each source database:
- KEGG R11573: 5,10-Dihydrophenazine + Oxygen <=> Phenazine + Hydrogen peroxide
- MetaCyc RXN-17696: 5,10-dihydrophenazine + dioxygen => phenazine + hydrogen peroxide
- Rhea 49964: 5,10-dihydrophenazine + O2 = phenazine + H2O2
- ModelSEED rxn41356: O2 + 5,10-dihydrophenazine = H2O2 + 9,10-diazaanthracene
